Organism: Saccharomyces cerevisiae S288C
EC: 4.2.1.51
Location: Cytoplasm
General function: Involved in prephenate dehydratase activity
Specific function: Prephenate = phenylpyruvate + H(2)O + CO(2)

## Reactions
Prephenate + hydron => water + Carbon dioxide + keto-phenylpyruvic acid
hydron + Prephenate => Carbon dioxide + water + keto-phenylpyruvic acid

## Pathways
Phenylalanine metabolism (PW002437); Phenylalanine metabolism (ec00360); Phenylalanine, tyrosine and tryptophan biosynthesis (ec00400)

## Metabolites
Prephenate; keto-phenylpyruvic acid; hydron; water; Carbon dioxide

## Gene Ontology
Function: carbon-oxygen lyase activity; hydro-lyase activity; prephenate dehydratase activity; catalytic activity; lyase activity
Process: cellular amino acid and derivative metabolic process; cellular amino acid metabolic process; aromatic amino acid family metabolic process; L-phenylalanine metabolic process; L-phenylalanine biosynthetic process; metabolic process; cellular metabolic process

## References
PMID 7502583, PMID 9169873, PMID 1532796, PMID 12748633, PMID 14562095, PMID 14562106

Protein: Putative prephenate dehydratase (PHA2, YNL316C, UniProt P32452); also called PDT, Phenylalanine-requiring protein 2